Organism: Homo sapiens

Receptors in cell-cell communication lists:
1. ITGB2 (Integrin beta-2): listed by CellTalkDB, Cellinker (via LIANA), ConnectomeDB2025, EMBRACE (via LIANA), LIANA consensus, LRdb, NicheNet v2, OmniPath ligrecextra, Ramilowski 2015, connectomeDB2020, iTALK; secreted ligand; literature supported; PMID 11967116, 8786317
2. ITGAM (Integrin alpha-M): listed by CellTalkDB, Cellinker (via LIANA), ConnectomeDB2025, LIANA consensus, LRdb, NicheNet v2, OmniPath ligrecextra, Ramilowski 2015, connectomeDB2020, iTALK; secreted ligand; literature supported; PMID 11967116, 8786317
3. ASGR1 (Asialoglycoprotein receptor 1): listed by CellTalkDB, EMBRACE (via LIANA), LIANA consensus, LRdb, NicheNet v2, OmniPath ligrecextra, Ramilowski 2015, iTALK; putative; PMID 32196115
4. ASGR2 (Asialoglycoprotein receptor 2): listed by CellTalkDB, EMBRACE (via LIANA), LIANA consensus, LRdb, NicheNet v2, OmniPath ligrecextra, Ramilowski 2015, iTALK; putative; PMID 32196115
5. CD163 (Scavenger receptor cysteine-rich type 1 protein M130): listed by CellTalkDB, ConnectomeDB2025, LIANA consensus, NicheNet v2, connectomeDB2020; secreted ligand; PMID 25389409, 27294203
6. CD22 (B-cell receptor CD22): listed by CellTalkDB, ConnectomeDB2025, LIANA consensus, NicheNet v2; PMID 9127741, 7706301
7. TLR4 (Toll-like receptor 4): listed by CellTalkDB, ConnectomeDB2025, LIANA consensus, NicheNet v2; PMID 31076532
8. APOA1 (Apolipoprotein A-I): listed by NicheNet v2
9. ITGAM+ITGB2: listed by ICELLNET v2; Cell adhesion; PMID 8786317

Ligand: HP
Protein name: Haptoglobin